Reactions recorded in BMDB (Bos taurus)

PS(18:1(11Z)/20:0) => PE(18:1(11Z)/20:0) + Carbon dioxide; enzyme: phosphatidylserine decarboxylase proenzyme, mitochondrial
PS(18:1(11Z)/20:1(11Z)) => PE(18:1(11Z)/20:1(11Z)) + Carbon dioxide; enzyme: phosphatidylserine decarboxylase proenzyme, mitochondrial
PS(18:1(11Z)/22:0) => PE(18:1(11Z)/22:0) + Carbon dioxide; enzyme: phosphatidylserine decarboxylase proenzyme, mitochondrial
PS(18:1(11Z)/22:1(13Z)) => PE(18:1(11Z)/22:1(13Z)) + Carbon dioxide; enzyme: phosphatidylserine decarboxylase proenzyme, mitochondrial
PS(18:1(9Z)/18:1(9Z)) => PE(18:1(9Z)/18:1(9Z)) + Carbon dioxide; enzyme: phosphatidylserine decarboxylase proenzyme, mitochondrial
PS(18:1(9Z)/18:2(9Z,12Z)) => PE(18:1(9Z)/18:2(9Z,12Z)) + Carbon dioxide; enzyme: phosphatidylserine decarboxylase proenzyme, mitochondrial
PS(18:1(9Z)/18:3(6Z,9Z,12Z)) => PE(18:1(9Z)/18:3(6Z,9Z,12Z)) + Carbon dioxide; enzyme: phosphatidylserine decarboxylase proenzyme, mitochondrial
PS(18:1(9Z)/18:3(9Z,12Z,15Z)) => PE(18:1(9Z)/18:3(9Z,12Z,15Z)) + Carbon dioxide; enzyme: phosphatidylserine decarboxylase proenzyme, mitochondrial
PS(18:1(9Z)/20:0) => PE(18:1(9Z)/20:0) + Carbon dioxide; enzyme: phosphatidylserine decarboxylase proenzyme, mitochondrial
PS(18:1(9Z)/20:1(11Z)) => PE(18:1(9Z)/20:1(11Z)) + Carbon dioxide; enzyme: phosphatidylserine decarboxylase proenzyme, mitochondrial
PS(18:1(9Z)/20:3(8Z,11Z,14Z)) => PE(18:1(9Z)/20:3(8Z,11Z,14Z)) + Carbon dioxide; enzyme: phosphatidylserine decarboxylase proenzyme, mitochondrial
PS(18:1(9Z)/20:4(5Z,8Z,11Z,14Z)) => PE(18:1(9Z)/20:4(5Z,8Z,11Z,14Z)) + Carbon dioxide; enzyme: phosphatidylserine decarboxylase proenzyme, mitochondrial
PS(18:1(9Z)/22:0) => PE(18:1(9Z)/22:0) + Carbon dioxide; enzyme: phosphatidylserine decarboxylase proenzyme, mitochondrial
PS(18:1(9Z)/22:1(13Z)) => PE(18:1(9Z)/22:1(13Z)) + Carbon dioxide; enzyme: phosphatidylserine decarboxylase proenzyme, mitochondrial
PS(18:1(9Z)/22:6(4Z,7Z,10Z,13Z,16Z,19Z)) => PE(18:1(9Z)/22:6(4Z,7Z,10Z,13Z,16Z,19Z)) + Carbon dioxide; enzyme: phosphatidylserine decarboxylase proenzyme, mitochondrial
PS(18:2(9Z,12Z)/18:2(9Z,12Z)) => PE(18:2(9Z,12Z)/18:2(9Z,12Z)) + Carbon dioxide; enzyme: phosphatidylserine decarboxylase proenzyme, mitochondrial
PS(18:2(9Z,12Z)/18:3(6Z,9Z,12Z)) => PE(18:2(9Z,12Z)/18:3(6Z,9Z,12Z)) + Carbon dioxide; enzyme: phosphatidylserine decarboxylase proenzyme, mitochondrial
PS(18:2(9Z,12Z)/18:3(9Z,12Z,15Z)) => PE(18:2(9Z,12Z)/18:3(9Z,12Z,15Z)) + Carbon dioxide; enzyme: phosphatidylserine decarboxylase proenzyme, mitochondrial
PS(18:2(9Z,12Z)/20:0) => PE(18:2(9Z,12Z)/20:0) + Carbon dioxide; enzyme: phosphatidylserine decarboxylase proenzyme, mitochondrial
PS(18:2(9Z,12Z)/20:1(11Z)) => PE(18:2(9Z,12Z)/20:1(11Z)) + Carbon dioxide; enzyme: phosphatidylserine decarboxylase proenzyme, mitochondrial
PS(18:2(9Z,12Z)/20:3(8Z,11Z,14Z)) => PE(18:2(9Z,12Z)/20:3(8Z,11Z,14Z)) + Carbon dioxide; enzyme: phosphatidylserine decarboxylase proenzyme, mitochondrial
PS(18:2(9Z,12Z)/20:4(5Z,8Z,11Z,14Z)) => PE(18:2(9Z,12Z)/20:4(5Z,8Z,11Z,14Z)) + Carbon dioxide; enzyme: phosphatidylserine decarboxylase proenzyme, mitochondrial
PS(18:2(9Z,12Z)/22:0) => PE(18:2(9Z,12Z)/22:0) + Carbon dioxide; enzyme: phosphatidylserine decarboxylase proenzyme, mitochondrial
PS(18:2(9Z,12Z)/22:1(13Z)) => PE(18:2(9Z,12Z)/22:1(13Z)) + Carbon dioxide; enzyme: phosphatidylserine decarboxylase proenzyme, mitochondrial
PS(18:2(9Z,12Z)/22:6(4Z,7Z,10Z,13Z,16Z,19Z)) => PE(18:2(9Z,12Z)/22:6(4Z,7Z,10Z,13Z,16Z,19Z)) + Carbon dioxide; enzyme: phosphatidylserine decarboxylase proenzyme, mitochondrial
PS(18:3(6Z,9Z,12Z)/18:3(6Z,9Z,12Z)) => PE(18:3(6Z,9Z,12Z)/18:3(6Z,9Z,12Z)) + Carbon dioxide; enzyme: phosphatidylserine decarboxylase proenzyme, mitochondrial
PS(18:3(6Z,9Z,12Z)/18:3(9Z,12Z,15Z)) => PE(18:3(6Z,9Z,12Z)/18:3(9Z,12Z,15Z)) + Carbon dioxide; enzyme: phosphatidylserine decarboxylase proenzyme, mitochondrial
PS(18:3(6Z,9Z,12Z)/20:0) => PE(18:3(6Z,9Z,12Z)/20:0) + Carbon dioxide; enzyme: phosphatidylserine decarboxylase proenzyme, mitochondrial
PS(18:3(6Z,9Z,12Z)/20:1(11Z)) => PE(18:3(6Z,9Z,12Z)/20:1(11Z)) + Carbon dioxide; enzyme: phosphatidylserine decarboxylase proenzyme, mitochondrial
PS(18:3(6Z,9Z,12Z)/22:0) => PE(18:3(6Z,9Z,12Z)/22:0) + Carbon dioxide; enzyme: phosphatidylserine decarboxylase proenzyme, mitochondrial
PS(18:3(6Z,9Z,12Z)/22:1(13Z)) => PE(18:3(6Z,9Z,12Z)/22:1(13Z)) + Carbon dioxide; enzyme: phosphatidylserine decarboxylase proenzyme, mitochondrial
PS(18:3(9Z,12Z,15Z)/18:3(9Z,12Z,15Z)) => PE(18:3(9Z,12Z,15Z)/18:3(9Z,12Z,15Z)) + Carbon dioxide; enzyme: phosphatidylserine decarboxylase proenzyme, mitochondrial
PS(18:3(9Z,12Z,15Z)/20:0) => PE(18:3(9Z,12Z,15Z)/20:0) + Carbon dioxide; enzyme: phosphatidylserine decarboxylase proenzyme, mitochondrial
PS(18:3(9Z,12Z,15Z)/20:1(11Z)) => PE(18:3(9Z,12Z,15Z)/20:1(11Z)) + Carbon dioxide; enzyme: phosphatidylserine decarboxylase proenzyme, mitochondrial
PS(18:3(9Z,12Z,15Z)/20:3(8Z,11Z,14Z)) => PE(18:3(9Z,12Z,15Z)/20:3(8Z,11Z,14Z)) + Carbon dioxide; enzyme: phosphatidylserine decarboxylase proenzyme, mitochondrial
PS(18:3(9Z,12Z,15Z)/20:4(5Z,8Z,11Z,14Z)) => PE(18:3(9Z,12Z,15Z)/20:4(5Z,8Z,11Z,14Z)) + Carbon dioxide; enzyme: phosphatidylserine decarboxylase proenzyme, mitochondrial
PS(18:3(9Z,12Z,15Z)/22:0) => PE(18:3(9Z,12Z,15Z)/22:0) + Carbon dioxide; enzyme: phosphatidylserine decarboxylase proenzyme, mitochondrial
PS(18:3(9Z,12Z,15Z)/22:1(13Z)) => PE(18:3(9Z,12Z,15Z)/22:1(13Z)) + Carbon dioxide; enzyme: phosphatidylserine decarboxylase proenzyme, mitochondrial
PS(18:3(9Z,12Z,15Z)/22:6(4Z,7Z,10Z,13Z,16Z,19Z)) => PE(18:3(9Z,12Z,15Z)/22:6(4Z,7Z,10Z,13Z,16Z,19Z)) + Carbon dioxide; enzyme: phosphatidylserine decarboxylase proenzyme, mitochondrial
PS(20:0/20:0) => PE(20:0/20:0) + Carbon dioxide; enzyme: phosphatidylserine decarboxylase proenzyme, mitochondrial
PS(20:0/20:1(11Z)) => PE(20:0/20:1(11Z)) + Carbon dioxide; enzyme: phosphatidylserine decarboxylase proenzyme, mitochondrial
PS(20:0/22:0) => PE(20:0/22:0) + Carbon dioxide; enzyme: phosphatidylserine decarboxylase proenzyme, mitochondrial
PS(20:0/22:1(13Z)) => PE(20:0/22:1(13Z)) + Carbon dioxide; enzyme: phosphatidylserine decarboxylase proenzyme, mitochondrial
PS(20:1(11Z)/20:1(11Z)) => PE(20:1(11Z)/20:1(11Z)) + Carbon dioxide; enzyme: phosphatidylserine decarboxylase proenzyme, mitochondrial
PS(20:1(11Z)/22:0) => PE(20:1(11Z)/22:0) + Carbon dioxide; enzyme: phosphatidylserine decarboxylase proenzyme, mitochondrial
PS(20:1(11Z)/22:1(13Z)) => PE(20:1(11Z)/22:1(13Z)) + Carbon dioxide; enzyme: phosphatidylserine decarboxylase proenzyme, mitochondrial
PS(20:3(8Z,11Z,14Z)/20:3(8Z,11Z,14Z)) => PE(20:3(8Z,11Z,14Z)/20:3(8Z,11Z,14Z)) + Carbon dioxide; enzyme: phosphatidylserine decarboxylase proenzyme, mitochondrial
PS(20:3(8Z,11Z,14Z)/20:4(5Z,8Z,11Z,14Z)) => PE(20:3(8Z,11Z,14Z)/20:4(5Z,8Z,11Z,14Z)) + Carbon dioxide; enzyme: phosphatidylserine decarboxylase proenzyme, mitochondrial
PS(20:3(8Z,11Z,14Z)/22:6(4Z,7Z,10Z,13Z,16Z,19Z)) => PE(20:3(8Z,11Z,14Z)/22:6(4Z,7Z,10Z,13Z,16Z,19Z)) + Carbon dioxide; enzyme: phosphatidylserine decarboxylase proenzyme, mitochondrial
PS(20:4(5Z,8Z,11Z,14Z)/20:4(5Z,8Z,11Z,14Z)) => PE(20:4(5Z,8Z,11Z,14Z)/20:4(5Z,8Z,11Z,14Z)) + Carbon dioxide; enzyme: phosphatidylserine decarboxylase proenzyme, mitochondrial
PS(20:4(5Z,8Z,11Z,14Z)/22:6(4Z,7Z,10Z,13Z,16Z,19Z)) => PE(20:4(5Z,8Z,11Z,14Z)/22:6(4Z,7Z,10Z,13Z,16Z,19Z)) + Carbon dioxide; enzyme: phosphatidylserine decarboxylase proenzyme, mitochondrial
PS(22:0/22:0) => PE(22:0/22:0) + Carbon dioxide; enzyme: phosphatidylserine decarboxylase proenzyme, mitochondrial
PS(22:0/22:1(13Z)) => PE(22:0/22:1(13Z)) + Carbon dioxide; enzyme: phosphatidylserine decarboxylase proenzyme, mitochondrial
PS(22:1(13Z)/22:1(13Z)) => PE(22:1(13Z)/22:1(13Z)) + Carbon dioxide; enzyme: phosphatidylserine decarboxylase proenzyme, mitochondrial
PS(22:6(4Z,7Z,10Z,13Z,16Z,19Z)/22:6(4Z,7Z,10Z,13Z,16Z,19Z)) => PE(22:6(4Z,7Z,10Z,13Z,16Z,19Z)/22:6(4Z,7Z,10Z,13Z,16Z,19Z)) + Carbon dioxide; enzyme: phosphatidylserine decarboxylase proenzyme, mitochondrial
Phosphatidylcholine + L-Serine => an L-1-Phosphatidylserine + Choline; enzyme: phosphatidylserine synthase 1
PC(14:0/14:0) + L-Serine => Choline + PS(14:0/14:0); enzyme: phosphatidylserine synthase 1
PC(14:0/14:1(9Z)) + L-Serine => Choline + PS(14:0/14:1(9Z)); enzyme: phosphatidylserine synthase 1
PC(14:0/16:0) + L-Serine => Choline + PS(14:0/16:0); enzyme: phosphatidylserine synthase 1
PC(14:0/16:1(9Z)) + L-Serine => Choline + PS(14:0/16:1(9Z)); enzyme: phosphatidylserine synthase 1